1-deoxy-D-xylulose 5-phosphate biosynthesis in Escherichia coli (strain K12 / MC4100 / BW2952)

Class: Metabolic intermediate biosynthesis

Sub-pathway: 1-deoxy-D-xylulose 5-phosphate from D-glyceraldehyde 3-phosphate and pyruvate
Step 1 of 1: 1-deoxy-D-xylulose-5-phosphate synthase, gene dxs (BWG_0302), UniProt C4ZTH7, EC 2.2.1.7
  D-glyceraldehyde 3-phosphate + pyruvate + H(+) = 1-deoxy-D-xylulose 5-phosphate + CO2 [RHEA:12605]
  Cofactors: Mg(2+), thiamine diphosphate
  Function: Catalyzes the acyloin condensation reaction between C atoms 2 and 3 of pyruvate and glyceraldehyde 3-phosphate to yield 1-deoxy-D-xylulose-5-phosphate (DXP).
  Evidence for the pathway: by sequence model
